hsa-miR-138-2-3p
Organism: Homo sapiens
Identifier: MIMAT0004596

Regulation collected from pathway and interaction resources:
1. GATA1 (Erythroid transcription factor) induces transcription of hsa-miR-138-2-3p [TransmiR; PMID 23208504]
2. GATA3 (Trans-acting T-cell-specific transcription factor GATA-3) induces transcription of hsa-miR-138-2-3p [TransmiR; PMID 25339353]
3. TP63 (Tumor protein 63) represses transcription of hsa-miR-138-2-3p [TransmiR; PMID 22228303]